Reaction: beta-D-glucose 6-phosphate (MNXM1105856) = Beta-D-Fructose 6-phosphate (MNXM730218)
Not balanced or not checked.

The same reaction in each source database:
- BiGG: Beta-D-Fructose 6-phosphate = Beta D glucose 6 phosphate C6H11O9P

Names: Glucose-6-phosphate isomerase (g6p-B); Glucose-6-phosphate isomerase, chloroplast (g6p-B); glucose-6-phosphate isomerase
EC numbers: 5.3.1.9 (glucose-6-phosphate isomerase)
Source identifiers: BiGG G6PI2, BiGG PGIBh
MetaNetX MNXR191978
